A KEGG ortholog group

[Functional classification]
- KEGG Orthology (KO) > Not Included in Pathway or Brite > Poorly characterized > Function unknown

The ortholog described above: uncharacterized protein
KEGG ortholog K09911

[Genes in model organisms]
- Escherichia coli K-12 MG1655: matP

[Cross-references]
- COG: COG3120
